Curated chemical-gene interactions, Comparative Toxicogenomics Database
Organism: Homo sapiens

Interactions in context:
- [IL6 protein co-treated with IL1A protein co-treated with TNF protein co-treated with lipopolysaccharide, Escherichia coli O111 B4] results in increased susceptibility to the compound (PMID 19362101)

Effects on cell and tissue processes:
- the compound results in decreased apoptotic process, in Cell Line, Tumor (PMID 17872917)

Compound: Demeclocycline (MeSH D003707)
